Ion homeostasis

Organism: Homo sapiens
Source: Reactome R-HSA-5578775; GO: regulation of cardiac conduction (GO:1903779)

Ion channels and ion homeostasis in relation to cardiac conduction is described in this section (Couette et al. 2006, Bartos et al. 2015).
Evidence (PubMed): 17017901, 26140724

Parent pathway: Cardiac conduction

Steps, following the curated links (steps without a link are placed after those that make their inputs):

Step 1. DMPK phosphorylates PLN
Equation: 5 ATP [cytosol] + PLN pentamer [sarcoplasmic reticulum membrane] -> 5 ADP [cytosol] + p-S16-PLN pentamer [sarcoplasmic reticulum membrane]
Catalysed by: DMPK dimer [sarcoplasmic reticulum membrane], protein serine/threonine kinase activity (EC 2.7.11.-)
Force generation of the heart and calcium homeostasis are coupled in the myocardium. In the sarcoplasmic reticulum (SR), calcium stores provide the majority of calcium used in muscle contraction-relaxation. During relaxation, an ATP-dependent calcium pump (ATP2A2 aka SERCA) in the SR is essential for the recovery of calcium. The reuptake of calcium by ATP2A2 determines the rate of relaxation and the size of the calcium store available for subsequent contractions. In cardiac muscle, a second protein called phospholamban (PLN) acts as a reversible inhibitor of ATP2A2 and thereby modulates contractility in response to physiological factors. Defects in PLN are associated with lethal dilated cardiomyopathy in humans (Ceholski et al. 2012). PLN is a pentameric protein that, when phosphorylated, alleviates ATP2A2 inhibition and may stimulate SR calcium uptake in cardiomyocytes (Kaliman et al. 2005). Phosphorylation of PLN is mediated by myotonin-protein kinase (DMPK), a SR-bound homodimeric enzyme (Bush et al. 2000, Zhang & Epstein 2003).
Where:
  PLN pentamer = complex of 5 PLN
  p-S16-PLN pentamer = complex of 5 p-S16-PLN
  p-S16-PLN: with O-phospho-L-serine at 16
  DMPK dimer = complex of 2 DMPK
Evidence (PubMed): 10913253, 22427649, 12832055, 15598648
Followed by: step 2

Step 2. Sequestration of Ca2+ to intracellular stores
Equation: 2 Ca2+ [cytosol] + 2 H+ [endoplasmic reticulum lumen] -> 2 H+ [cytosol] + 2 Ca2+ [endoplasmic reticulum lumen]
Catalysed by: ATP2A1-3 [endoplasmic reticulum membrane], P-type calcium transporter activity (EC 7.2.2.10)
Activated by: CaMKII-Ca2+/Calmodulin [plasma membrane] | p-S16-PLN pentamer [sarcoplasmic reticulum membrane] | SRI [sarcoplasmic reticulum membrane]
Inhibited by: PLN pentamer [sarcoplasmic reticulum membrane] | SLN [sarcoplasmic reticulum membrane]
Intracellular pools of Ca2+ serve as the source for inositol 1,4,5-trisphosphate (IP3) -induced alterations in cytoplasmic free Ca2+. In most human cells Ca2+ is stored in the lumen of the sarco/endoplastic reticulum by ATPases known as SERCAs (ATP2As). In platelets, ATP2As transport Ca2+ into the platelet dense tubular network. ATP2As are P-type ATPases, similar to the plasma membrane Na+ and Ca+-ATPases. Humans have three genes for SERCA pumps; ATP2A1-3. Studies on ATP2A1 suggest that it binds two Ca2+ ions from the cytoplasm and is subsequently phosphorylated at Asp351 before translocating Ca2+ into the SR lumen. There is a counter transport of two or possibly three protons ensuring partial charge balancing. Sarcolipin (SLN) can reversibly inhibit the activity of ATP2A1 by decreasing the apparent affinity of the ATPase for Ca2+ (Gorski et al. 2013) whereas activated Ca2+/CaM-dependent protein kinase II (CAMK2) and sorcin (SRI) can both stimulate ATP2A1-3 activity (Toyofuku et al. 1994, Matsumoto et al. 2005).
Where:
  ATP2A1-3 = any of ATP2A1, ATP2A2, ATP2A3
  CaMKII-Ca2+/Calmodulin = complex of CALM1:4xCa2+, CAMK2 heteromer
  CALM1:4xCa2+ = complex of 4 Ca2+, CALM1
  CAMK2 heteromer = complex of 8 p-CAMK2A, p-CAMK2B, 4 p-CAMK2D, p-CAMK2G
  p-CAMK2A, p-CAMK2B = any of p-T286-CAMK2A, p-T287-CAMK2B
  p-T286-CAMK2A: with O-phospho-L-threonine at 286
  p-T287-CAMK2B: with O-phospho-L-threonine at 287
  p-CAMK2D, p-CAMK2G = any of p-T287-CAMK2G, p-T287-CAMK2D
  p-T287-CAMK2G: with O-phospho-L-threonine at 287
  p-T287-CAMK2D: with O-phospho-L-threonine at 287
Evidence (PubMed): 2953725, 7929371, 2844796, 7702581, 23362265, 12167852, 15754088

Step 3. AHCYL1:NAD+ binds ITPR1:I(1,3,5)P3 tetramer, inhibiting it
Equation: ITPR:I(1,4,5)P3 tetramer + AHCYL1:NAD+ -> AHCYL1:NAD+:ITPR1:I(1,4,5)P3 tetramer
Takes place in: endoplasmic reticulum membrane
Putative adenosylhomocysteinase 2 (AHCYL1 aka adenosylhomocysteine hydrolase-like protein 1) (Dekker et al. 2002) possesses 50% homology to adenosylhomocysteine hydrolase (AHCY), an enzyme important for metabolizing S-adenosyl-l-homocysteine. AHCYL1 can bind to the inositol 1,4,5-trisphosphate receptor (ITPR1) tetramer, suggesting that AHCYL1 is involved in modulating intracellular calcium release (Cooper et al. 2006).
Where:
  ITPR:I(1,4,5)P3 tetramer = complex of 4 IP3, ITPR tetramers
  IP3 = 1D-myo-inositol 1,4,5-trisphosphate(6-)
  ITPR tetramers = any of ITPR1 tetramer, ITPR2 tetramer, ITPR3 tetramer
  ITPR1 tetramer = complex of 4 ITPR1
  ITPR2 tetramer = complex of 4 ITPR2
  ITPR3 tetramer = complex of 4 ITPR3
  AHCYL1:NAD+ = complex of AHCYL1, NAD
  AHCYL1:NAD+:ITPR1:I(1,4,5)P3 tetramer = complex of ITPR:I(1,4,5)P3 tetramer, AHCYL1:NAD+
Evidence (PubMed): 16754674, 11904675

Step 4. IP3R:I(1,4,5)P3 tetramer transports Ca2+ from ER lumen to cytosol
Equation: Ca2+ [endoplasmic reticulum lumen] -> Ca2+ [cytosol]
Catalysed by: ITPR:I(1,4,5)P3 tetramer [endoplasmic reticulum membrane], ligand-gated calcium channel activity (active unit: ITPR tetramers)
Activated by: IP3 [cytosol]
Inhibited by: AHCYL1:NAD+:ITPR1:I(1,4,5)P3 tetramer [endoplasmic reticulum membrane] (active unit: AHCYL1:NAD+)
IP3 promotes the release of intracellular calcium.
Follows, from another pathway: IP3 binds to the IP3 receptor, opening the endoplasmic reticulum Ca2+ channel (in FCGR3A-mediated IL10 synthesis); Active PLCG1 hydrolyses PIP2 (in Role of phospholipids in phagocytosis)
Leads on, in another pathway, to: Exocytosis of Insulin (in Regulation of insulin secretion); Protein Kinase C beta (PKC-beta, PRKCB) is activated (in Activation of NF-kappaB in B cells); DAG and Ca+2 bind to PKC and tether it to membrane (in VEGFR2 mediated cell proliferation); STIM1 oligomerizes (in Antigen activates B Cell Receptor (BCR) leading to generation of second messengers); Calcium binds calmodulin (in Inactivation, recovery and regulation of the phototransduction cascade); Ca-dependent events

Step 5. ATP2B4 binds to NOS1, inhibiting it
Equation: ATP2B4 [plasma membrane] + NOS1 [cytosol] -> ATP2B4:NOS1 [plasma membrane]
Plasma membrane calcium-transporting ATPase 4 (ATP2B4 aka PMCA4) binds and inhibits cardiac neuronal nitric-oxide synthase (NOS1 aka nNOS, a powerful regulator of the beta-adrenergic contractile response in the heart) by changing local calcium concentration (Duan et al. 2013). Reduced nNOS activity leads to a reduction in cGMP which in turn results in the reduction of phosphodiesterase (PDE) activity. As a result, cAMP degradation is prevented, increasing protein kinase A (PKA) activity, which can lead to increased phosphorylation of proteins involved in the excitation-contraction coupling process such as cardiac phospholamban (PLN aka PLB) and of cardiac muscle troponin I (TNNI3 aka cTnI) (Mohamed et al. 2009).
Where:
  ATP2B4:NOS1 = complex of ATP2B4, NOS1
Evidence (PubMed): 19278978, 23549614

Step 6. PRKACA phosphorylates PLN
Equation: 5 ATP [cytosol] + PLN pentamer [sarcoplasmic reticulum membrane] -> 5 ADP [cytosol] + p-S16-PLN pentamer [sarcoplasmic reticulum membrane]
Catalysed by: PRKACA [cytosol], cAMP-dependent protein kinase activity (EC 2.7.11.11)
Activated by: ATP2B4:NOS1 [plasma membrane]
Cardiac muscle phospholamban (PLN aka PLB) modulates cardiac contractility by inhibiting the sarcoplasmic reticulum calcium pump (ATP2A2 aka SERCA). This process is dynamically regulated by beta-adrenergic stimulation and phosphorylation of PLN. Protein kinase A (PRKACA) is able to phosphorylate PLN at serine 16, relieving its inhibition of ATP2A2 and modulating cardiac contractility (Glaves et al. 2011, Ceholski et al. 2012). The ATP2B4:NOS1 complex, via cAMP, increases PRKACA activity, thereby regulating the response of the heart to beta-adrenergic agonists.
Evidence (PubMed): 21108950, 22707725

Step 7. PRKACA phosphorylates TNNI3
Equation: TNNI3 + 2 ATP -> 2 ADP + p-S23,S24-TNNI3
Takes place in: cytosol
Catalysed by: PRKACA, cAMP-dependent protein kinase activity (EC 2.7.11.11)
Activated by: ATP2B4:NOS1 [plasma membrane]
Human cardiac troponin I (TNNI3) is known to be phosphorylated at multiple amino acid residue sites by several kinases. Protein kinase A (PRKACA) can phosphorylate serine 23 and 24 sites on TNNI3. Phosphorylation of TNNI3 reduces myofilament calcium sensitivity (Mittmann et al. 1990, Keane et al. 1997, Zhang et al. 2012). Defects in TNNI3 can cause a range of cardiomyopathies (Lu et al. 2013). The ATP2B4:NOS1 complex, via cAMP, increases PRKACA activity, thereby regulating the response of the heart to beta-adrenergic agonists.
Where:
  p-S23,S24-TNNI3: with O-phospho-L-serine at 23, O-phospho-L-serine at 24
Evidence (PubMed): 9346285, 23610579, 2226863, 22972900

Step 8. KCNJ11:ABCC9 binds nicorandil
Equation: nicorandil [extracellular region] + KCNJ11:ABCC9 [plasma membrane] -> KCNJ11:ABCC9:nicorandil [plasma membrane]
Nicorandil, a nicotinamide derivative, is an oral antianginal drug possessing a nitrate moiety in its structure. This drug is an effective and generally well-tolerated treatment for various types of angina pectoris. Its structure is characterised by a dual mechanism of action. The nicotinamide moiety acts as an agonist for ATP-sensitive inward rectifier potassium channel 11 (KCNJ11, in complex with its regulatory subunit ABCC9) (Hambrock et al. 1999) and the nitrate group explains its nitrate-like properties (Kinoshita & Sakai 1990, Ahmed 2019).
Where:
  nicorandil = nicorandil [Guide to Pharmacology:2411]
  KCNJ11:ABCC9 = complex of KCNJ11, ABCC9
  KCNJ11:ABCC9:nicorandil = complex of nicorandil, KCNJ11:ABCC9
Evidence (PubMed): 10220561, 2150592, 31831918

Step 9. KCNJ11:ABCC9 transports K+ from extracellular region to cytosol
Equation: K+ [extracellular region] -> K+ [cytosol]
Catalysed by: KCNJ11:ABCC9 [plasma membrane], inward rectifier potassium channel activity
Activated by: KCNJ11:ABCC9:nicorandil [plasma membrane] (active unit: nicorandil)
ATP-sensitive inward rectifier potassium channel 11 (KCNJ11) is an inward rectifier potassium channel, favouring potassium flow into the cell rather than out of it. KCNJ11 can complex with ATP-binding cassette sub-family member 9 (ABCC9) to form cardiac and smooth muscle-type K+(ATP) channels. KCNJ11 forms the channel pore while ABCC9 is required for activation and regulation (Babenko et al. 1998, Tammaro & Ashcroft 2007).
Evidence (PubMed): 9831708, 17855752

Step 10. ATP1A:ATP1B:FXYD binds cardiac glycosides
Equation: cardiac glycosides [extracellular region] + ATP1A:ATP1B:FXYD [plasma membrane] -> ATP1A:ATP1B:FXYD:cardiac glycosides [plasma membrane]
Cardiac glycosides are a class of organic compounds that increase the output force of the heart and increase its rate of contractions by inhibition of the cellular sodium-potassium ATPase pump (ATP1A1). Their beneficial medical uses are as treatments for congestive heart failure and cardiac arrhythmias. Cardiac glycosides are primarily derived from foxglove plants or from the venom of the cane toad Bufo marinus. Their toxicity prevents them from being widely used. Changes to heart inotropic and chronotropic activity results in multiple kinds of dysrhythmia and potentially fatal ventricular tachycardia. Different cardiac glycosides show different specificities towards sodium-potassium ATPase pump alpha isoforms (Hauck et al. 2009, Katz et al. 2010, Cherniavsky et al. 2015).
HIV-1 Tat is essential for HIV-1 replication. Tat must escape from the cell in order for it to activate the HIV-1 LTR promoter and facilitate HIV-1 viral replication. Tat utilises the cellular ATP1A1 pump for secretion out of cells. The cardiac glycosides ouabain, digoxin, digitoxin, acetyldigitoxin and deslanoside can all inhibit ATP1A1 (Smith 1984), impairing extracellular Tat release and blocking HIV-1 replication (Agostini et al. 2017).
Where:
  cardiac glycosides = any of ouabain, digoxin, digitoxin, acetyldigitoxin, deslanoside
  ouabain = ouabain [Guide to Pharmacology:4826]
  digoxin = digoxin [Guide to Pharmacology:4726]
  digitoxin = digitoxin [Guide to Pharmacology:6782]
  acetyldigitoxin = acetyldigitoxin [Guide to Pharmacology:6794]
  deslanoside = deslanoside [Guide to Pharmacology:6806]
  ATP1A:ATP1B:FXYD = complex of ATP1A, ATP1B, FXYDs
  ATP1A = any of ATP1A1, ATP1A2, ATP1A3, ATP1A4
  ATP1B = any of ATP1B1, ATP1B2, ATP1B3
  FXYDs = any of FXYD1, FXYD2, FXYD3, FXYD4, FXYD6, FXYD7
  ATP1A:ATP1B:FXYD:cardiac glycosides = complex of cardiac glycosides, ATP1A:ATP1B:FXYD
Evidence (PubMed): 19751721, 25994790, 20388710, 28645727, 6328127

Step 11. ATP1A:ATP1B:FXYD exchanges 3Na+ for 2K+
Equation: 2 K+ [extracellular region] + 3 Na+ [cytosol] + H2O [cytosol] + ATP [cytosol] -> 3 Na+ [extracellular region] + ADP [cytosol] + Pi [cytosol] + 2 K+ [cytosol]
Catalysed by: ATP1A:ATP1B:FXYD [plasma membrane], P-type sodium:potassium-exchanging transporter activity (EC 7.2.2.13)
Inhibited by: ATP1A:ATP1B:FXYD:cardiac glycosides [plasma membrane]
The sodium/potassium-transporting ATPase (ATP1A:ATP1B:FXYD) is composed of three subunits - alpha (catalytic part), beta and gamma. The trimer catalyzes the hydrolysis of ATP coupled with the exchange of sodium and potassium ions across the plasma membrane, creating the electrochemical gradient which provides energy for the active transport of various nutrients.
Four human genes encode the catalytic alpha subunits, ATP1A1-4 (Kawakami et al, 1986; Shull et al, 1989; Ovchinnikov et al, 1988; Keryanov and Gardner, 2002). Defects in ATP1A2 cause alternating hemiplegia of childhood (AHC) (Swoboda et al, 2004). Another defect in ATP1A2 causes familial hemiplegic migraine type 2 (FHM2) (Vanmolkot et al, 2003). Defects in ATP1A3 are the cause of dystonia type 12 (DYT12) (de Carvalho Aguiar et al, 2004).
Three human genes encode the non-catalytic beta subunits, ATP1B1-3. The beta subunits are thought to mediate the number of sodium pumps transported to the plasma membrane (Lane et al, 1989; Ruiz et al, 1996; Malik et al, 1996). FXYD proteins belong to a family of small membrane proteins that are auxiliary gamma subunits of Na-K-ATPase. At least six members of this family, FYD1-4, 6 and 7, have been shown to regulate Na-K-ATPase activity (Geering 2006, Choudhury et al. 2007). Defects in FXYD2 are the cause of hypomagnesemia type 2 (HOMG2) (Meij et al, 2000). ATP1A1-4 and ATP1B1-4 play a minor role during phase 2, since they begin to restore ion concentrations. The high concentration of intracellular calcium starts contraction of those cells, which is sustained in the plateau phase.
Evidence (PubMed): 17357072, 12953268, 8798450, 2430951, 2559024, 2477373, 11062458, 15174025, 12119109, 2838329, 8918259, 16403837, 15260953

Step 12. RYR tetramers transport Ca2+ from sarcoplasmic reticulum lumen to cytosol
Equation: Ca2+ [sarcoplasmic reticulum lumen] -> Ca2+ [cytosol]
Catalysed by: RYR tetramer:FKBP1B tetramer:CASQ polymer:TRDN:junctin [sarcoplasmic reticulum membrane], calcium-induced calcium release activity (active unit: RYR tetramers)
Activated by: SRI [sarcoplasmic reticulum membrane] | ATP [cytosol] | Ca2+ [cytosol]
Inhibited by: CLIC2 [cytosol] | CALM1 [cytosol]
Ryanodine receptors (RYRs) are located in the sarcoplasmic reticulum (SR) membrane and mediate the release of Ca2+ from intracellular stores during excitation-contraction (EC) coupling in both cardiac and skeletal muscle. RYRs are the largest known ion channels (>2MDa) and are functional in their homotetrameric forms. There are three mammalian isoforms (RYR1-3); RYR1 is prominent in skeletal muscle (Zorzato et al. 1990), RYR2 in cardiac muscle (Tunwell et al. 1996) and RYR3 is found in the brain (Nakashima et al. 1997, Lanner et al. 2010). The function of RYRs are controlled by peptidyl-prolyl cis-trans isomerase (FKBP1B), intracellular Ca2+-binding proteins calsequestrin 1 and 2 (CASQ1 and 2) and the anchoring proteins triadin (TRDN) and junctin. Together, they make up the Ca2+-release complex. CASQ1 and 2 buffer intra-SR Ca2+ stores in skeletal muscle and cardiac muscle respectively (Fujii et al. 1990, Kim et al. 2007). When Ca2+ concentrations reach 1mM, CASQs polymerise (Kim et al. 2007) and can attach to one end of RYRs, mediated by anchoring proteins TRDN and junctin (Taske et al. 1995). By sequestering Ca2+ ions, CASQs can inhibit RYRs function (Beard et al. 2004, Beard et al. 2009a, Beard et al. 2009b).
A member of the intracellular Cl- channel protein family, CLIC2, has also been determined to inhibit RYR-mediated Ca2+ transport (Board et al. 2004), potentially playing a role in the homeostasis of Ca2+ release from intracellular stores. Inhibition is thought to be via reducing activation of the channels by their primary endogenous cytoplasmic ligands, ATP and Ca2+ (Dulhunty et al. 2005). Protein kinase A (PKA) phosphorylation of RYR2 dissociates FKBP1B and results in defective channel function (Marx et al. 2000). The penta-EF hand protein sorcin (SRI) can modulate Ca2+-induced calcium-release in the heart via the interaction with several Ca2+ channels such as RYRs. A natural ligand, F112L, impairs this modulating activity (Franceschini et al. 2008). Calmodulin (CALM1) is considered a gatekeeper of RYR2. CALM1 acts directly by binding to RYR2 at residues 3583–3603, inhibiting RYR2 both at physiological and higher, pathological Ca2+ concentrations (Smith et al. 1989, Ono et al. 2010).
Where:
  RYR tetramer:FKBP1B tetramer:CASQ polymer:TRDN:junctin = complex of FKBP1B tetramer, ASPH, TRDN, RYR tetramers, CASQ polymer
  FKBP1B tetramer = complex of 4 FKBP1B
  RYR tetramers = any of RYR1 tetramer, RYR2 tetramer, RYR3 tetramer
  RYR1 tetramer = complex of 4 RYR1
  RYR2 tetramer = complex of 4 RYR2
  RYR3 tetramer = complex of 4 RYR3
  CASQ polymer = any of CASQ1 polymer, CASQ2 polymer
Evidence (PubMed): 2298749, 20388639, 20961976, 8809036, 9395096, 19278523, 19434403, 2321095, 2536303, 7588753, 15050380, 17881003, 17699613, 15916532, 15147738, 10830164

Step 13. PMCA extrusion of Ca2+
Equation: Ca2+ [cytosol] -> Ca2+ [extracellular region]
Catalysed by: PMCAs [plasma membrane], P-type calcium transporter activity (EC 7.2.2.10)
The plasma membrane Ca-ATPases 1-4 (ATP2B1-4, PMCAs) are P-type Ca2+-ATPases regulated by calmodulin. The PMCA also counter-transports a proton. PMCA is important for Ca2+ homeostasis and function.
Where:
  PMCAs = any of ATP2B1, ATP2B2, ATP2B3, ATP2B4
Evidence (PubMed): 6218823, 15709690, 2844759, 5961668

Step 14. SLC8A1,2,3 exchange 3Na+ for Ca2+
Equation: Ca2+ [cytosol] + 3 Na+ [extracellular region] -> Ca2+ [extracellular region] + 3 Na+ [cytosol]
Catalysed by: SLC8A1,2,3 [plasma membrane], calcium:sodium antiporter activity
Activated by: SRI [sarcoplasmic reticulum membrane]
Inhibited by: CALM1 [cytosol]
The sodium/calcium exchangers 1, 2 and 3 (SCL8A1,2,3 aka NCX1,2,3) belong to one of three families that control Ca2+ flux across the plasma membrane or intracellular compartments. They extrude Ca2+ from the cell, using the electrochemical gradient of Na+ as it flows into the cell. One Ca2+ is exchanged for three Na+. During this electrogenic exchange, the membrane potential is altered. SLC8A1, 2, 3 play a minor role during phase 2, since they begin to restore ion concentrations. The high concentration of intracellular calcium starts contraction of those cells, which is sustained in the plateau phase. SLC8A1 has a ubiquitous expression profile (highest expression in heart, brain and kidney) and was originally cloned and characterized from human cardiac muscle (Komuro et al. 1992). Both SLC8A2) (Li et al. 1994) and SLC8A3 (Gabellini et al. 2002) are expressed in the brain.
In Rabbits, sorcin (SRI) activates SLC8A1, via the interaction of the respective Ca2+-binding domains (Zamparelli et al. 2010). Calmodulin (CALM1) binds to the cytoplasmic loop of NCX1 to negatively regulate exchange activity (Chou et al. 2015).
Where:
  SLC8A1,2,3 = any of SLC8A1, SLC8A2, SLC8A3
Evidence (PubMed): 26421717, 20298697, 1374913, 8021246, 12406570

Step 15. Transport of Ca++ from platelet dense tubular system to cytoplasm
Equation: Ca2+ [platelet dense tubular network lumen] -> Ca2+ [cytosol]
Catalysed by: IP3R tetramer:I(1,4,5)P3:4xCa2+ [platelet dense tubular network membrane], calcium channel activity
The IP3 receptor (IP3R) is an intracellular calcium release channel that mobilizes Ca2+ from internal stores in the ER to the cytoplasm. Though its activity is stimulated by IP3, the principal activator of the IP3R is Ca2+. This process of calcium-induced calcium release is central to the mechanism of Ca2+ signalling. The effect of cytosolic Ca2+ on IP3R is complex: it can be both stimulatory and inhibitory and can the effect varies between IP3R isoforms. In general, the IP3Rs have a bell-shaped Ca2+ dependence when treated with low concentrations of IP3; low concentrations of Ca2+ (100–300 nM) are stimulatory but above 300 nM, Ca2+ becomes inhibitory and switches the channel off. The stimulatory effect of IP3 is to relieve Ca2+ inhibition of the channel, enabling Ca2+ activation sites to gate it.
Functionally the IP3 receptor is believed to be tetrameric, with results indicating that the tetramer is composed of 2 pairs of protein isoforms.
Where:
  IP3R tetramer:I(1,4,5)P3:4xCa2+ = complex of 4 Ca2+, IP3R tetramer, 4 I(1,4,5)P3
  IP3R tetramer = complex of 4 IP3R subunits
  IP3R subunits = any of ITPR2, ITPR3, ITPR1
  I(1,4,5)P3 = 1D-myo-inositol 1,4,5-trisphosphate(6-)
Evidence (PubMed): 1693919, 11413485, 17429043
Follows, from another pathway: Binding of IP3 to IP3 receptor (in Effects of PIP2 hydrolysis)
Leads on, in another pathway, to: Activation of conventional Protein Kinase C (in Response to elevated platelet cytosolic Ca2+); Calcium and Diacylglycerol activate CalDAG-GEFs (RasGRPs) (in Effects of PIP2 hydrolysis); Calcium binds calmodulin (in Inactivation, recovery and regulation of the phototransduction cascade)

Step 16. Calcium influx via CRAC
Equation: Ca2+ [extracellular region] -> Ca2+ [cytosol]
Catalysed by: CRAC channel [plasma membrane], store-operated calcium channel activity
Activation of Calcium-release-activated (CRAC) channels allows influx of calcium. The Orai component of CRAC is responsible for the selectivity of the channel, while the Stim component is responsible for activation.
Where:
  CRAC channel = complex of STIM1 Dimer, 2 ORAI dimer
  STIM1 Dimer = complex of 2 STIM1
  ORAI dimer = any of ORAI1 dimer, ORAI2 dimer
  ORAI1 dimer = complex of 2 ORAI1
  ORAI2 dimer = complex of 2 ORAI2
Evidence (PubMed): 18769136
Follows, from another pathway: STIM1 activation of CRAC (in Elevation of cytosolic Ca2+ levels)
Leads on, in another pathway, to: Calcineurin binds NFATC1,2,3 (in Calcineurin activates NFAT); Protein Kinase C beta (PKC-beta, PRKCB) is activated (in Activation of NF-kappaB in B cells); Calcium binds calmodulin (in Inactivation, recovery and regulation of the phototransduction cascade)

Step 17. Calcium Influx via TRPC1
Equation: Ca2+ [extracellular region] -> Ca2+ [cytosol]
Catalysed by: STIM1:TRPC1 [plasma membrane], monoatomic cation channel activity (active unit: TRPC1)
TRPC1 forms a channel that transports Ca2+ across the plasma membrane. TRPC1 is gated by STIM1 (Ong et al. 2007).
Where:
  STIM1:TRPC1 = complex of STIM1 Dimer, TRPC1
Evidence (PubMed): 17224452, 18995841, 17486119, 22210847
Follows, from another pathway: STIM1 Binds TRPC1 (in Antigen activates B Cell Receptor (BCR) leading to generation of second messengers)
Leads on, in another pathway, to: Calcium binds calmodulin (in Inactivation, recovery and regulation of the phototransduction cascade)

Genes (52): ABCC9, AHCYL1, ASPH, ATP1A1, ATP1A2, ATP1A3, ATP1A4, ATP1B1, ATP1B2, ATP1B3, ATP2A1, ATP2A2, ATP2A3, ATP2B1, ATP2B2, ATP2B3, ATP2B4, CALM1, CAMK2A, CAMK2B, CAMK2D, CAMK2G, CLIC2, DMPK, FKBP1B, FXYD1, FXYD2, FXYD3, FXYD4, FXYD6, FXYD7, ITPR1, ITPR2, ITPR3, KCNJ11, NOS1, ORAI1, ORAI2, PLN, PRKACA, RYR1, RYR2, RYR3, SLC8A1, SLC8A2, SLC8A3, SLN, SRI, STIM1, TNNI3, TRDN, TRPC1